Published model iMP429_fixed: Transport, Inner Membrane
Organism: an organism that the file does not name
1 reaction and 2 genes.
The model file names no subsystems; reactions are grouped by the subsystem or pathway that their identifiers have in BiGG, VMH, KEGG or MetaCyc, so a group may be only a fragment of its pathway.

1. cellobiose transport via PEPPyr PTS (CELBpts)
   cellobiose [extracellular space] + Phosphoenolpyruvate [cytosol] -> 6-Phospho-beta-D-glucosyl-(1,4)-D-glucose [cytosol] + pyruvate [cytosol]
   Genes: stu1265 and stu1264

Genes: stu1265, stu1264